Regulation of PTPIP51 in melanoma
Fundamental role of dendritic cells in inducing Th2 responses. Byoungjae Kim, et al. Korean J Intern Med. 2018 May;33(3):483-489. PMC5943655, F3

Novel signaling networks that provoke dendritic cell (DC) to induce Th2 or Th17 immunity. Decreased cyclic AMP (cAMP) concentration in dendritic cell provoke Th2 immunity via G-protein-coupled receptor (GPCR)/cAMP/ protein kinase A (PKA) signaling whereas increased cAMP concentration induce Th17 immunity through the same pathway. Gαs, stimulatory Gα subunit; Gαi, inhibitory Gα subunit.
